TRAM:activated TLR4 (TRAM:activated TLR4 [plasma membrane])
Signalling relations curated in SPIKE. Organism: Homo sapiens.
Generated from Reactome TRAM_activated_TLR4__plasma_membrane_1

Complex with members: TICAM2, TLR4:MD2 complex in human